Mitochondrial pathway: Carnitine shuttle
Species: Mus musculus
Database: MitoCarta3.0 (Rath et al. 2021, PMID:33174596)
Parent terms: is a Metals and cofactors

Members (5):
- Cpt1a (carnitine palmitoyltransferase 1a, liver): (outer membrane)
- Cpt1b (carnitine palmitoyltransferase 1b, muscle): (outer membrane)
- Cpt1c (carnitine palmitoyltransferase 1c): (outer membrane)
- Cpt2 (carnitine palmitoyltransferase 2): (inner membrane)
- Slc25a20 (solute carrier family 25 (mitochondrial carnitine/acylcarnitine translocase), member 20): (inner membrane)
